Organism: Escherichia coli K-12 MG1655
Source: RegulonDB 14.5
Regulator type: transcription factor
Targets: 1 genes (1 activated, 0 repressed, 0 both)
Sequences: binding site in capitals, flanks in lower case

Regulated transcription units and genes:
- yhjX (promoter yhjXp, sigma70): yhjX, putative transporter YhjX
    activator when bound to pyruvate, site ccgttctgatGGCATTTCATgccgtttttc at -52.5 from the transcription start; confirmed evidence (binding of purified proteins; site mutation; high-throughput genomic selex-chip evidence; gene expression analysis). PMID 23222720, 30624637
    activator when bound to pyruvate, site cctgaactaaGGCATTTCATtccgttctga at -73.5 from the transcription start; confirmed evidence (binding of purified proteins; site mutation; high-throughput genomic selex-chip evidence; gene expression analysis). PMID 23222720, 30624637

Regulon: PyrR regulon
Based on genomic SELEX (gSELEX) screening, gel shift assay, and reporter assay, it was determined that PyrR is a dual regulator that acts as an activator for yhjX and yhcC and as a repressor for six other targets (pbpC, yfjD, gltBC, yghW, astCADBE, and xthA) . There is unique cross-talk between low-affinity PyrSR and high-affinity BtsSR, which control the same exometabolite (pyruvate) but different sets of targets for pyruvate uptake and reutilization . A mutant with deletion of both ypdA and ypdB does not show a significant phenotype when measured by phenotype microarray . While wild-type E. coli shows significantly decreased swarming motility upon exposure to volatile organic compounds (VOCs) produced by Bacillus subtilis, a ypdB null mutant showed no significant difference in swarming motility upon VOC treatment []. PyrR: pyruvate reutilization regulator.
Encoded by: pyrR
Also called: YpdB
Active forms: PyrR-pyruvate
Effectors that activate it: pyruvate
